Pathway: chlorophyll biosynthesis
Organism: Prochlorococcus marinus (strain MIT 9303)

Class: Porphyrin-containing compound metabolism

Member: Glutamyl-tRNA reductase, gene hemA (P9303_16841), UniProt A2CAB8, EC 1.2.1.70
  (S)-4-amino-5-oxopentanoate + tRNA(Glu) + NADP(+) = L-glutamyl-tRNA(Glu) + NADPH + H(+) [RHEA:12344]
  Evidence for the pathway: by sequence model
Member: Porphobilinogen deaminase, gene hemC (P9303_07271), UniProt A2C7L8, EC 2.5.1.61
  4 porphobilinogen + H2O = hydroxymethylbilane + 4 NH4(+) [RHEA:13185]
  Cofactors: dipyrromethane
  Function: Tetrapolymerization of the monopyrrole PBG into the hydroxymethylbilane pre-uroporphyrinogen in several discrete steps.
  Evidence for the pathway: by sequence model
Member: Glutamate-1-semialdehyde 2,1-aminomutase, gene hemL (P9303_06961), UniProt A2C7I7, EC 5.4.3.8
  (S)-4-amino-5-oxopentanoate = 5-aminolevulinate [RHEA:14265]
  Cofactors: pyridoxal 5'-phosphate
  Location: Cytoplasm
  Evidence for the pathway: by sequence model
